Organism: Myxococcus xanthus (strain DK1622)

Sub-pathway: L-serine from 3-phospho-D-glycerate
Step 2 of 3: Phosphoserine aminotransferase, gene serC (MXAN_4948), UniProt Q1D2L9, EC 2.6.1.52
  O-phospho-L-serine + 2-oxoglutarate = 3-phosphooxypyruvate + L-glutamate [RHEA:14329]
  4-(phosphooxy)-L-threonine + 2-oxoglutarate = (R)-3-hydroxy-2-oxo-4-phosphooxybutanoate + L-glutamate [RHEA:16573]
  Cofactors: pyridoxal 5'-phosphate
  Location: Cytoplasm
  Evidence for the pathway: by sequence model

Pathway: L-serine biosynthesis (amino-acid biosynthesis) in Myxococcus xanthus (strain DK1622).
